Curated chemical-gene interactions, Comparative Toxicogenomics Database
Organism: Homo sapiens

The compound results in decreased activity of protein:
- AR (PMID 21543282)
- CYP1B1 (PMID 33814510)

The compound binds to protein:
- AR (PMID 15509168)

Interactions in context:
- AR protein mutant form results in increased susceptibility to the compound (PMID 27473015)
- [AR protein mutant form results in increased susceptibility to the compound] which results in increased activity of AR protein mutant form (PMID 27473015)
- the compound analog binds to and affects the localization of AR protein (PMID 15509168)
- the compound binds to and results in decreased activity of AR protein (PMID 16857237)
- the compound inhibits the reaction [[6-fluorotestosterone co-treated with Norgestrel] binds to and results in increased activity of AR protein] (PMID 33049310)
- the compound inhibits the reaction [Dihydrotestosterone binds to and results in increased activity of AR protein] (PMID 16125883)
- the compound inhibits the reaction [Dihydrotestosterone results in increased expression of AR mRNA] (PMID 18973785)
- the compound inhibits the reaction [Metribolone results in increased activity of AR protein] (PMID 18324785)
- the compound inhibits the reaction [mibolerone affects the localization of AR protein] (PMID 15509168)
- the compound binds to and results in increased activity of ESR1 protein (PMID 33049310)
- the compound inhibits the reaction [Testosterone results in increased expression of GREB1 mRNA] (PMID 16496412)
- the compound binds to and results in increased activity of NR1I2 protein (PMID 33049310)
- the compound binds to and results in increased activity of PPARG protein (PMID 33049310)
- the compound binds to and results in increased activity of THRB protein (PMID 33049310)

Compound: nilutamide (MeSH C021277)
